Cyanidin-3-(6'-malonylglucoside) (cpd09274) in ModelSEED biochemistry

formula C24H21O14, charge -1, mass 532.0; SMILES O=C([O-])CC(=O)OC[C@H]1O[C@@H](Oc2cc3c([O-])cc(O)cc3[o+]c2-c2ccc(O)c(O)c2)[C@H](O)[C@@H](O)[C@@H]1O; InChIKey ROQLTZUOXIQBDO-JZWLZXDTSA-M

Synonyms: Cyanidin 3-O-(6'-O-malonylglucoside); Cyanidin 3-O-(6-O-malonyl-beta-D-glucoside); cyanidin 3-(6'-malonylglucoside); cyanidin 3-O-(6"-O-malonyl)-beta-D-glucoside; cyanidin 3-O-(6"-O-malonyl)-beta-glucoside

KEGG C12643; MetaCyc CPD-16542

Formed in:
- Malonyl-CoA + Cyanidin 3-O-glucoside <=> CoA + Cyanidin-3-(6'-malonylglucoside) (rxn04632, EC 2.3.1.171)
Consumed in:
- Malonyl-CoA + Cyanidin-3-(6'-malonylglucoside) <=> CoA + Cyanidin 3-O-3'',6''-O-dimalonylglucoside (rxn07675, EC 2.3.1.-)
- UDPglucuronate + Cyanidin-3-(6'-malonylglucoside) <=> UDP + H+ + Cyanidin-3-O-(6''-O-malonyl-2''-O-glucuronyl)glucoside (rxn07722, EC 2.4.1.-)
- Malonyl-CoA + Cyanidin-3-(6'-malonylglucoside) <=> CoA + cyanidin 3-O-(3'',6''-O-dimalonyl-beta-glucopyranoside) (rxn40797)